small nucleolar RNA SNORD127
KEGG ortholog K27142
Symbol: SNORD127

## Genes in model organisms
Homo sapiens (human): SNORD127
Mus musculus (house mouse): Gm25970
Rattus norvegicus (rat): Snord127
